MCM6: pathway-derived functional interactions
Reactome functional interaction network. Organism: Homo sapiens.

MCM6 acts on [activation] POLA1, POLA2, POLE, POLE2, POLE3, POLE4, PRIM1, PRIM2.
MCM6 is acted on by [catalysis, same complex, shared input] CDC7, CDK2, DBF4.
MCM6 is acted on by [catalysis] ATR, ATRIP.
MCM6 is functionally linked, without direction, to [same complex, shared input] CDC45, CDC6, CDT1, CLSPN, GINS1, GINS2, GINS3, GINS4, KIT-LIGAND, MCM10, MCM2, MCM3, MCM4, MCM5, MCM7, ORC1, ORC2, ORC3, ORC4, ORC4L, ORC5, ORC5L, ORC6, RPA1, RPA2, RPA3, RPA4.
MCM6 is functionally linked, without direction, to [same complex] MCM8.